Regulator: ANP32B (acidic nuclear phosphoprotein 32 family member B)
Species: Homo sapiens
Database: CollecTRI2
Regulator class: candidate transcription cofactor
Content: signed links from curated resources and from text mining of abstracts (ExTRI2); counts in brackets are statements of an increase or a decrease

Activated targets (4):
- BAK1 (BCL2 antagonist/killer 1): ExTRI2; PMID 28486557
- CASP9 (caspase 9): ExTRI2; PMID 28486557
- FOS (Fos proto-oncogene, AP-1 transcription factor subunit): ExTRI2; PMID 25588078
- VDAC1 (voltage dependent anion channel 1): ExTRI2 (2 up, 0 down); PMID 36642319

Repressed targets (8):
- BCL2 (BCL2 apoptosis regulator): ExTRI2; PMID 25483709
- TP53 (tumor protein p53): ExTRI2 (0 up, 3 down); PMID 34359074
- STAT1 (signal transducer and activator of transcription 1): ExTRI2; PMID 19141070
- CASP3 (caspase 3): ExTRI2 (0 up, 2 down); PMID 16499868
- BAX (BCL2 associated X, apoptosis regulator): ExTRI2; PMID 28486557
- HPF1 (histone PARylation factor 1): ExTRI2 (3 up, 1 down); PMID 38192816
- RARA (retinoic acid receptor alpha): ExTRI2; PMID 22705300
- PTPA (protein phosphatase 2 phosphatase activator): ExTRI2 (0 up, 3 down); PMID 33882408

Targets with no sign in the literature, given a negative sign by the database's default rules (1):
- CD83 (CD83 molecule): ExTRI2; PMID 19130553
